ITGA4-ITGB1-CD63 complex
Homo sapiens, CORUM

Synonyms: integrin complex
Functions: protein binding
Purification: coimmunoprecipitation
Reference: PMID 8757325

Subunits (3):
- CD63 (CD63 molecule): CD63 antigen
- ITGA4 (integrin subunit alpha 4): Integrin alpha-4
- ITGB1 (integrin subunit beta 1): Integrin beta-1
